resistance-associated protein
KEGG ortholog K23584
Symbol: SRA

## Pathways
  African trypanosomiasis (map05143)

## References
  Oli MW et al. Serum resistance-associated protein blocks lysosomal targeting of trypanosome lytic factor in Trypanosoma brucei. Eukaryot Cell 5:132-9 (2006) doi:10.1128/EC.5.1.132-139.2006
